PTR2 (SGD:S000001801)
GO-CAM causal activity model. Organism: Saccharomyces cerevisiae S288C.

Annotated activities:
- PTR2 has dipeptide transmembrane transporter activity [PMID 16096264]
- PTR2 acts in peptide transport [PMID 8264579]
- PTR2 acts in dipeptide transport [PMID 16096264]
- PTR2 acts in tripeptide transport [PMID 16096264]
- PTR2 has peptide transmembrane transporter activity [PMID 8264579]
- PTR2 has tripeptide transmembrane transporter activity [PMID 16096264]
Other statements:
- PTR2 (located in cell periphery) [PMID 26928762]
- PTR2 (located in fungal-type vacuole) [PMID 26928762]
- PTR2 (located in plasma membrane) [PMID 17507646]